Events in order:
1. Key event: Decreased, Glucose oxidase enzyme activity [molecular level]
2. Key event: Decreased, Hydrogen peroxide production [molecular level]
3. Key event: Reduced, Antiseptic incorporated in food [population level]
4. Key event: Abnormal, Roll change within caste [population level]
5. Key event: Reduced, Food storage [population level]
6. Adverse outcome: impaired, Larval development [population level]
7. Adverse outcome: Death/Failure, Colony [population level]

Causal links:
- Decreased, Glucose oxidase enzyme activity -> Decreased, Hydrogen peroxide production (adjacent)
- Decreased, Hydrogen peroxide production -> Reduced, Antiseptic incorporated in food (adjacent)
- Reduced, Antiseptic incorporated in food -> Abnormal, Roll change within caste (adjacent)
- Abnormal, Roll change within caste -> Reduced, Food storage (adjacent)
- Reduced, Food storage -> impaired, Larval development (adjacent)
- impaired, Larval development -> Death/Failure, Colony (adjacent)

Taxa (evidence): Honey bee

Name: Decrease Glucose oxidase activity contributes to reduction of antiseptic in food and leads to colony loss/failure
Adverse outcome pathway 86, AOP-Wiki. Short name: Glucose oxidase - Colony loss